Activating insulin-induced receptors initiates two major signaling pathways: Ras/MAPK and PI3K/AKT
RESEARCH CHALLENGES IN STAGE III AND IV RAS-ASSOCIATED CANCERS: A Narrative Review of the Complexities and Functions of the Family of RAS Genes and Ras Proteins in Housekeeping and Tumorigenesis. Richard A. McDonald, et al. Biology (Basel). 2025 Aug;14(8). PMC12383533, F4

Activating insulin-induced receptors initiates two major signaling pathways: Ras/MAPK and PI3K/AKT. After insulin binds to its receptor on the cell surface, it triggers sequential structural conformational changes and autophosphorylation on several tyrosine residues localized in the cytoplasmic domains, eliciting its activation. These events recruit and phosphorylate the insulin receptor substrate (IRS), Src homology, and collagen (SHC) signaling proteins. The IRC-SHC’s complex activation primarily initiates the GRB2-SOS-Ras-MEK-ERK cascade, Ras/MAPK pathway (blue boxes), which elicits cellular proliferation, antiapoptosis, survival, and differentiation. Additionally, the IRS/GRB2/SOS activated complex induces PI3K-AKT-GSK3, PI3K–AKT-FOXO, PI3K-AKT-mTOR1-SREBP, PI3K-AKT-mTOR1-P70S6K, and PI3K-AKT-PDE-3B activation, all of which are components of the PI3K-AKT pathway (dark yellow boxes). The multiple cellular consequences of activating the PI3K/AKT pathway are included at the bottom of each pathway branch (yellow boxes). Moreover, protein kinase C (PKC) activation by PI3K can promote glucose uptake by inducing the translocation of glucose transporters to the plasma membrane. Several interconnections exist between these two pathways, such as JNK activation (highlighted in the red box). The orange “P” denotes phosphorylation (phosphate group addition). Note: ↑ and ↓ indicate increases (induction) and decreases (repression), respectively

Candidate Mus musculus genes, from OCR of the figure and alias matching: ras, Grb2, Pde3b
